Left side:
- (2E,4E)-tetradecadienoyl-CoA [(2E,4E)-tetradecadienoyl-CoA(4−)]: CHEBI:87712; formula C35H54N7O17P3S, charge -4; SMILES CCCCCCCCC/C=C/C=C/C(=O)SCCNC(=O)CCNC(=O)[C@H](O)C(C)(C)COP(=O)([O-])OP(=O)([O-])OC[C@H]1O[C@@H](n2cnc3c(N)ncnc32)[C@H](O)[C@@H]1OP(=O)([O-])[O-]
- NADPH [NADPH(4−)]: CHEBI:57783; formula C21H26N7O17P3, charge -4; SMILES NC(=O)C1=CN([C@@H]2O[C@H](COP(=O)([O-])OP(=O)([O-])OC[C@H]3O[C@@H](n4cnc5c(N)ncnc54)[C@H](OP(=O)([O-])[O-])[C@@H]3O)[C@@H](O)[C@H]2O)C=CC1
- H(+) [hydron]: CHEBI:15378; formula H, charge 1; SMILES [H+]
Right side:
- (3E)-tetradecenoyl-CoA [(3E)-tetradecenoyl-CoA(4−)]: CHEBI:87710; formula C35H56N7O17P3S, charge -4; SMILES CCCCCCCCCC/C=C/CC(=O)SCCNC(=O)CCNC(=O)[C@H](O)C(C)(C)COP(=O)([O-])OP(=O)([O-])OC[C@H]1O[C@@H](n2cnc3c(N)ncnc32)[C@H](O)[C@@H]1OP(=O)([O-])[O-]
- NADP(+) [NADP(3−)]: CHEBI:58349; formula C21H25N7O17P3, charge -3; SMILES NC(=O)c1ccc[n+]([C@@H]2O[C@H](COP(=O)([O-])OP(=O)([O-])OC[C@H]3O[C@@H](n4cnc5c(N)ncnc54)[C@H](OP(=O)([O-])[O-])[C@@H]3O)[C@@H](O)[C@H]2O)c1
Reaction SMILES (left to right): CCCCCCCCC/C=C/C=C/C(=O)SCCNC(=O)CCNC(=O)[C@H](O)C(C)(C)COP(=O)([O-])OP(=O)([O-])OC[C@H]1O[C@@H](N2C=NC3=C2N=CN=C3N)[C@H](O)[C@@H]1OP(=O)([O-])[O-].NC(=O)C1=CN([C@@H]2O[C@H](COP(=O)([O-])OP(=O)([O-])OC[C@H]3O[C@@H](N4C=NC5=C4N=CN=C5N)[C@H](OP(=O)([O-])[O-])[C@@H]3O)[C@@H](O)[C@H]2O)C=CC1.[H+]>>CCCCCCCCCC/C=C/CC(=O)SCCNC(=O)CCNC(=O)[C@H](O)C(C)(C)COP(=O)([O-])OP(=O)([O-])OC[C@H]1O[C@@H](N2C=NC3=C2N=CN=C3N)[C@H](O)[C@@H]1OP(=O)([O-])[O-].NC(=O)C1=CC=C[N+]([C@@H]2O[C@H](COP(=O)([O-])OP(=O)([O-])OC[C@H]3O[C@@H](N4C=NC5=C4N=CN=C5N)[C@H](OP(=O)([O-])[O-])[C@@H]3O)[C@@H](O)[C@H]2O)=C1
Status: approved, chemically balanced.

Enzymes curated in Swiss-Prot (3 proteins, 3 organisms):
- Homo sapiens (Human): DECR1, 2,4-dienoyl-CoA reductase [(3E)-enoyl-CoA-producing], mitochondrial (Q16698; physiological direction left-to-right; curator inference; PMID:15531764, PMID:26474213)
- Mus musculus (Mouse): Decr1, 2,4-dienoyl-CoA reductase [(3E)-enoyl-CoA-producing], mitochondrial (Q9CQ62; physiological direction left-to-right; by similarity)
- Rattus norvegicus (Rat): Decr1, 2,4-dienoyl-CoA reductase [(3E)-enoyl-CoA-producing], mitochondrial (Q64591; physiological direction left-to-right; by similarity)

These participants make up RHEA:47472: (2E,4E)-tetradecadienoyl-CoA + NADPH + H(+) = (3E)-tetradecenoyl-CoA + NADP(+)
Specific form of: a (2E,4E)-dienoyl-CoA + NADPH + H(+) = a 4,5-saturated-(3E)-enoyl-CoA + NADP(+) (RHEA:45912)
